EC 4.2.99.12: carboxymethyloxysuccinate lyase

Class: Lyases (EC 4.-.-.-) > Carbon-oxygen lyases (EC 4.2.-.-) > Other carbon-oxygen lyases (EC 4.2.99.-)
Reaction catalysed:
- carboxymethoxysuccinate = glycolate + fumarate
Rhea reactions: carboxymethoxysuccinate = glycolate + fumarate (RHEA:12336)
